Organism: Streptococcus mitis B6
Source: RegPrecise 3
Regulator type: RNA regulatory element
Size: 1 genes in 1 operons
Method: comparative genomics reconstruction; positions are relative to the first gene's start codon

Regulated operons:
Operon queT
  Element: TTGTGCTATACTAGT... at -95 (score 95.8)
  queT (smi_1135): Substrate-specific component QueT (COG4708) of predicted queuosine-regulated ECF transporter

Regulon: preQ1-II regulon
Biological process: Queuosine biosynthesis
Effector: Pre-queuosine
Regulator family: RF01054
Regulog: preQ1-II - Streptococcaceae
